Organism: Pseudomonas aeruginosa PAO1
Location: Extracellular
General function: bacterial-type flagellum assembly, bacterial-type flagellum-dependent cell motility
Specific function: structural molecule activity

Gene Ontology:
Component: bacterial-type flagellum hook; bacterial-type flagellum
Function: structural molecule activity
Process: bacterial-type flagellum assembly; bacterial-type flagellum-dependent cell motility

Protein: flagellar hook-associated protein type 3 FlgL (flgL, PA1087); also called flaK